anthranilate 1,2-dioxygenase ferredoxin reductase component
KEGG ortholog K18249
Symbol: andAa
EC: 1.18.1.-

## Reactions catalysed
Anthranilate + Oxygen + NADH + H+ <=> Catechol + Ammonia + CO2 + NAD+ (R00823)
Anthranilate + Oxygen + NADPH + H+ <=> Catechol + Ammonia + CO2 + NADP+ (R00825)

## Pathways
Aminobenzoate degradation (map00627)
Metabolic pathways (map01100)
Microbial metabolism in diverse environments (map01120)

## Modules
Anthranilate degradation, anthranilate => catechol (M00637)

## Functional classification
Dioxygenases [br01602.html] > Dioxygenases in aromatic ring cleavage

## Cross-references
COG: COG0446

## References
Chang HK et al. Characterization and regulation of the genes for a novel anthranilate 1,2-dioxygenase from Burkholderia cepacia DBO1. J Bacteriol 185:5871-81 (2003) doi:10.1128/JB.185.19.5871-5881.2003
